MNXR160083: O antigen group O:65 flippase

Reaction: Cytoplasmic O antigen group O:65 repeat unit on undecaprenyl diphosphate carrier [side 1] = Cytoplasmic O antigen group O:65 repeat unit on undecaprenyl diphosphate carrier [side 2]
Mass and charge balanced. Transport between compartments.
Compounds:
- Cytoplasmic O antigen group O:65 repeat unit on undecaprenyl diphosphate carrier (MNXM1094387; biggM:udcdpglcnac_b1_4_glcnac_a1_3_man_b1_4_man)

The same reaction in each source database:
- BiGG OA65F (O antigen group O:65 flippase): Cytoplasmic O antigen group O:65 repeat unit on undecaprenyl diphosphate carrier [periplasm] = Cytoplasmic O antigen group O:65 repeat unit on undecaprenyl diphosphate carrier [cytosol]
